SynGO synapse annotation of SLC1A1
Organism: Macaca fascicularis
Type: Gene Ontology causal activity model
Rationale: Quantitative immuno-gold EM in macaque monkey enthorynal cortex show that EAAC1 is present predominantly at the edge of the PSD (peri-PSD) in the spine plasma membrane. These data are replicated in rodent hippocampus tissue (see supporting refs). No significant immuno-reactivity is observed in the presynaptic terminal. As EAAC1 is a transporter with several transmembrane regions (see UniProt F7H624 (F7H624_MACMU)), the localisation is integral to the spine membrane.. Experimental description: Macaque monkey (Macaca fascicularis): from text (no specific M&M here) "Four adult male long-tailed macaque monkeys (Macaca fascicularis) were used in this study. "
Gene products: SLC1A1

Annotated activities:
1. activity of SLC1A1 [PMID 11578819]
   occurs in: postsynaptic membrane [PMID 11578819]